Crebbp-Ep300-Ncoa1 complex
Organism: Mus musculus
Source: CORUM 5.0

Subunits:
- Crebbp
- Ep300
- Ncoa1